Regulon: T-box(Ala) regulon
Species: Oenococcus oeni PSU-1
Database: RegPrecise 3
Biological process: Amino acid metabolism
Effector: Ala-tRNA
Regulator family: RF00230
Regulog: T-box(Ala) - Lactobacillaceae
Regulator type: RNA regulatory element
Size: 1 genes in 1 operons
Method: comparative genomics reconstruction; positions are relative to the first gene's start codon

Regulated operons:
Operon alaS
  Element: GAATAGAAAACGGAT... at -195 (score 61.5)
  alaS (OEOE_1167): Alanyl-tRNA synthetase (EC 6.1.1.7)
